Pathway figure: SlLCD1-H2S module enhancing heat tolerance in tomato by enhancing antioxidant capacity and modulating stomatal morphology
Paper: H2S generated by L-cysteine desulfhydrase (SlLCD1) enhances heat tolerance in tomato via antioxidant capacity and stomatal modulation. Huihui Fang, et al. Hortic Res. 2026 Jul;13(7). PMC13271787, F9

Caption: Model for SlLCD1-H2S module enhancing heat tolerance in tomato by enhancing antioxidant capacity and modulating stomatal morphology. The increase in SlLCD1-derived endogenous H2S activates a signaling pathway that functions as a central regulator of heat tolerance. It confers protection by a dual mechanism, enhancing the antioxidant capacity to prevent ROS overaccumulation, and fine-tuning stomatal morphology (aperture and density) to optimize the trade-off among transpirational cooling, water conservation, and photosynthetic efficiency. Moreover, H2S is proposed to function within a broader gasotransmitter network, where crosstalk with CO and NO modulates its signaling output during heat adaptation, and these hypothetical interactions are denoted by dashed lines
